Curated model of A. baumannii ATCC 19606 (BioModels MODEL2406250008): Glycine, serine and threonine metabolism; rn00270 Cysteine and methionine metabolism; rn00300 Lysine biosynthesis; rn01100 Metabolic pathways; rn01110 Biosynthesis of secondary metabolites; rn01120 Microbial metabolism in diverse environments; rn01210 2-Oxocarboxylic acid metabolism; rn01230 Biosynthesis of amino acids
Organism: Acinetobacter baumannii ATCC 19606 = CIP 70.34 = JCM 6841
2 reactions and 2 genes.

reaction | equation | compartment | EC | gene rule | PMID
ATP:L-aspartate 4-phosphotransferase | L-Aspartate + ATP → ADP + 4-Phospho-L-aspartate | cytoplasm | 2.7.2.4 | PROKKA_03367 | -
L-Aspartate-4-semialdehyde:NADP+ oxidoreductase (phosphorylating) | 4-Phospho-L-aspartate + NADPH → NADP+ + Orthophosphate + L-Aspartate 4-semialdehyde | cytoplasm | 1.2.1.11 | PROKKA_00700 | -

Genes: PROKKA_03367, PROKKA_00700